UMP biosynthesis via de novo pathway in Enterobacter sp. (strain 638)

Class: Pyrimidine metabolism

Sub-pathway: (S)-dihydroorotate from bicarbonate
Step 2 of 3: Aspartate carbamoyltransferase catalytic subunit, gene pyrB (Ent638_0447), UniProt A4W605, EC 2.1.3.2
  carbamoyl phosphate + L-aspartate = N-carbamoyl-L-aspartate + phosphate + H(+) [RHEA:20013]
  Function: Catalyzes the condensation of carbamoyl phosphate and aspartate to form carbamoyl aspartate and inorganic phosphate, the committed step in the de novo pyrimidine nucleotide biosynthesis pathway.
  Evidence for the pathway: by sequence model
Step 3 of 3: Dihydroorotase, gene pyrC (Ent638_1576), UniProt A4W975, EC 3.5.2.3
  (S)-dihydroorotate + H2O = N-carbamoyl-L-aspartate + H(+) [RHEA:24296]
  Cofactors: Zn(2+)
  Function: Catalyzes the reversible cyclization of carbamoyl aspartate to dihydroorotate.
  Evidence for the pathway: by sequence model

Sub-pathway: orotate from (S)-dihydroorotate (quinone route)
Step 1 of 1: Dihydroorotate dehydrogenase (quinone), gene pyrD (Ent638_1457), UniProt A4W8V7, EC 1.3.5.2
  (S)-dihydroorotate + a quinone = orotate + a quinol [RHEA:30187]
  Cofactors: FMN
  Location: Cell membrane; Peripheral membrane protein
  Function: Catalyzes the conversion of dihydroorotate to orotate with quinone as electron acceptor.
  Evidence for the pathway: by sequence model

Sub-pathway: UMP from orotate
Step 1 of 2: Orotate phosphoribosyltransferase, gene pyrE (Ent638_0097), UniProt A4W507, EC 2.4.2.10
  orotidine 5'-phosphate + diphosphate = orotate + 5-phospho-alpha-D-ribose 1-diphosphate [RHEA:10380]
  Cofactors: Mg(2+)
  Function: Catalyzes the transfer of a ribosyl phosphate group from 5-phosphoribose 1-diphosphate to orotate, leading to the formation of orotidine monophosphate (OMP).
  Evidence for the pathway: by sequence model
Step 2 of 2: Orotidine 5'-phosphate decarboxylase, gene pyrF (Ent638_2187), UniProt A4WAY2, EC 4.1.1.23
  orotidine 5'-phosphate + H(+) = UMP + CO2 [RHEA:11596]
  Evidence for the pathway: by sequence model
